Enzyme: aminomethyltransferase
EC 2.1.2.10
Class: Transferases > Transferring one-carbon groups > Hydroxymethyl-, formyl- and related transferases
Systematic name: [protein]-S8-aminomethyldihydrolipoyllysine:tetrahydrofolate aminomethyltransferase (ammonia-forming)
Also called: S-aminomethyldihydrolipoylprotein:(6S)-tetrahydrofolate aminomethyltransferase (ammonia-forming); T-protein; glycine synthase; tetrahydrofolate aminomethyltransferase; [protein]-8-S-aminomethyldihydrolipoyllysine:tetrahydrofolate aminomethyltransferase (ammonia-forming)

Reaction
- [protein]-S8-aminomethyldihydrolipoyllysine + tetrahydrofolate = [protein]-dihydrolipoyllysine + 5,10-methylenetetrahydrofolate + NH3

Reactions in KEGG
- Folinic acid <=> 5,10-Methenyltetrahydrofolate + H2O (R02300)
- [Protein]-S8-aminomethyldihydrolipoyllysine + Tetrahydrofolate <=> Dihydrolipoylprotein + 5,10-Methylenetetrahydrofolate + Ammonia (R04125)

Substrates
- [protein]-S8-aminomethyldihydrolipoyllysine; tetrahydrofolate

Products
- [protein]-dihydrolipoyllysine; 5,10-methylenetetrahydrofolate; NH3

Pathways
- Glycine, serine and threonine metabolism (map00260)
- One carbon pool by folate (map00670)
- Lipoic acid metabolism (map00785)
- Metabolic pathways (map01100)
- Biosynthesis of secondary metabolites (map01110)

Comment
- A component, with EC 1.4.4.2 glycine dehydrogenase (decarboxylating) and EC 1.8.1.4, dihydrolipoyl dehydrogenanse, of the glycine cleavage system, formerly known as glycine synthase. The glycine cleavage system is composed of four components that only loosely associate: the P protein (EC 1.4.4.2), the T protein (EC 2.1.2.10), the L protein (EC 1.8.1.4) and the lipoyl-bearing H protein [3].

Orthologs
- glycine cleavage system T protein (aminomethyltransferase) (gcvT, AMT, K00605): human AMT; budding yeast GCV1; Arabidopsis AT1G11860; E. coli gcvT

History
- EC 2.1.2.10 created 1972, modified 2003, modified 2006

References
- Okamura-Ikeda K et al. Purification and characterization of chicken liver T-protein, a component of the glycine cleavage system. J Biol Chem 257:135-9 (1982) PMID:7053363
- Perham RN. Swinging arms and swinging domains in multifunctional enzymes: catalytic machines for multistep reactions. Annu Rev Biochem 69:961-1004 (2000) PMID:10966480
- Nesbitt NM et al. Expression, purification, and physical characterization of Escherichia coli lipoyl(octanoyl)transferase. Protein Expr Purif 39:269-82 (2005) PMID:15642479
